Anthranilate phosphoribosyltransferase (Anthranilate phosphoribosyltransferase, chloroplastic, PAT1, UniProt Q02166)

Organism: Arabidopsis thaliana
EC: 2.4.2.18

Reactions catalysed
2-Aminobenzoic acid + Phosphoribosyl pyrophosphate => Pyrophosphate +  N-(5-phosphoribosyl)-anthranilate